Cetn4 (MGI:MGI:2677454)
Organism: Mus musculus
Type: Gene Ontology causal activity model

Annotated activities:
- Cetn4 has G-protein beta/gamma-subunit complex binding [PMID 15347651]
- Cetn4 has calcium ion binding [PMID 12802058]
- Cetn4 has heterotrimeric G-protein binding; occurs in photoreceptor cell [PMID 18269917]
Other statements:
- Cetn4 (located in centriole) [PMID 12802058]
- Cetn4 (located in ciliary basal body (part of brain; part of ciliated cell)) [PMID 12802058]
- Cetn4 (located in ciliary basal body (part of retina)) [PMID 15347651]